Kinetic measurements of one enzymatic reaction
Pyrococcus horikoshii: amino-acid racemase (EC 5.1.1.10), PH0138 (O57878). Source: First characterization of an archaeal amino acid racemase with broad substrate specificity from the hyperthermophile Pyrococcus horikoshii OT-3 (PMID 28343923).
  - forward direction; cofactor Pyridoxal phosphate; rate law Michaelis-Menten; recombinant; 80 °C; Km(L-Tyrosine) 0.00223 ± 0.000349 M, Vmax 0.00028 ± 2.117e-05 mol s^-1 g^-1, kcat/Km(L-Tyrosine) 1.14e+04 ± 1980 M^-1 s^-1, concentration(unknown compound) 0.01 mg/ml, concentration(Pyridoxal phosphate) 4e-05 M, concentration(L-Tyrosine) 0.0004 to 0.004 M
  - reverse direction; cofactor Pyridoxal phosphate; rate law Michaelis-Menten; recombinant; 80 °C; concentration(D-Tyrosine) 0.0004 to 0.004 M, Vmax 0.0001733 ± 1.065e-05 mol s^-1 g^-1, kcat/Km(D-Tyrosine) 5690 ± 752 M^-1 s^-1, concentration(Pyridoxal phosphate) 4e-05 M, concentration(unknown compound) 0.01 mg/ml, Km(D-Tyrosine) 0.00277 ± 0.000324 M

Reaction: L-Tyrosine <-> D-Tyrosine (SABIO-RK)